A KEGG ortholog group

## Diseases
- Deafness, autosomal recessive (H00605)

## Functional classification
- KEGG Orthology (KO) > Brite Hierarchies > Protein families: genetic information processing > Ribosome biogenesis
- KEGG Orthology (KO) > Brite Hierarchies > Protein families: genetic information processing > Chromosome and associated proteins
- Enzymes > 5. Isomerases > 5.6  Isomerases altering macromolecular conformation > 5.6.1  Enzymes altering polypeptide conformation or assembly > 5.6.1.10  non-chaperonin molecular chaperone ATPase
- Ribosome biogenesis > Eukaryotic type > Pre-60S particles > 55LCC heterohexameric ATPase complex
- Chromosome and associated proteins > Eukaryotic type > Sister chromatid cohesion proteins > 55LCC heterohexameric ATPase complex

This ortholog is ATPase family gene 2 protein homolog B.
KEGG ortholog K26051
Symbol: AFG2B, SPATA5L1
EC: 5.6.1.10

## Genes in model organisms
- Homo sapiens (human): AFG2B
- Mus musculus (house mouse): Afg2b
- Drosophila melanogaster (fruit fly): CG12010
- Rattus norvegicus (rat): Afg2b
- Danio rerio (zebrafish): afg2b

## Cross-references
- GO: 1990275

## References
- Richard EM et al. Bi-allelic variants in SPATA5L1 lead to intellectual disability, spastic-dystonic cerebral palsy, epilepsy, and hearing loss. Am J Hum Genet 108:2006-2016 (2021) doi:10.1016/j.ajhg.2021.08.003
